Organism: Homo sapiens
EC: 3.4.22.15
Specific function: Thiol protease important for the overall degradation of proteins in lysosomes (Probable). Plays a critical for normal cellular functions such as general protein turnover, antigen processing and bone remodeling. Involved in the solubilization of cross-linked TG/thyroglobulin and in the subsequent release of thyroid hormone thyroxine (T4) by limited proteolysis of TG/thyroglobulin in the thyroid follicle lumen (By similarity). In neuroendocrine chromaffin cells secretory vesicles, catalyzes the prohormone proenkephalin processing to the active enkephalin peptide neurotransmitter (By similarity). In thymus, regulates CD4(+) T cell positive selection by generating the major histocompatibility complex class II (MHCII) bound peptide ligands presented by cortical thymic epithelial cells. Also mediates invariant chain processing in cortical thymic epithelial cells (By similarity). Major elastin-degrading enzyme at neutral pH. Accumulates as a mature and active enzyme in the extracellular space of antigen presenting cells (APCs) to regulate degradation of the extracellular matrix in the course of inflammation (By similarity). Secreted form generates endostatin from COL18A1 (PubMed:10716919). Critical for cardiac morphology and function. Plays an important role in hair follicle morphogenesis and cycling, as well as epidermal differentiation (By similarity). Required for maximal stimulation of steroidogenesis by TIMP1 (By similarity).Functions in the regulation of cell cycle progression through proteolytic processing of the CUX1 transcription factor (PubMed:15099520). Translation initiation at downstream start sites allows the synthesis of isoforms that are devoid of a signal peptide and localize to the nucleus where they cleave the CUX1 transcription factor and modify its DNA binding properties (PubMed:15099520).(Microbial infection) Facilitates human coronaviruses SARS-CoV and SARS-CoV-2 infections via proteolysis of coronavirus spike (S) glycoproteins in lysosome for entry into host cell (PubMed:32142651, PubMed:32221306, PubMed:16339146, PubMed:18562523). Proteolysis within lysosomes is sufficient to activate membrane fusion by coronaviruses SARS-CoV and EMC (HCoV-EMC) S as well as Zaire ebolavirus glycoproteins (PubMed:16081529, PubMed:26953343, PubMed:18562523).
Domains: Peptidase_C1 (PF00112), Inhibitor_I29 (PF08246)

Pathways
Antigen processing and presentation (map04612); Apoptosis (map04210); Autophagy - animal (map04140); Fluid shear stress and atherosclerosis (map05418); Lysosome (map04142); Phagosome (map04145); Proteoglycans in cancer (map05205); Rheumatoid arthritis (map05323)

Associated metabolites
Endostatin

Gene Ontology
Biological process: antigen processing and presentation of exogenous peptide antigen via MHC class II; adaptive immune response; viral entry into host cell via membrane fusion with the plasma membrane; protein autoprocessing; toll-like receptor signaling pathway; immune response; regulation of keratinocyte differentiation; receptor-mediated endocytosis of virus by host cell; macrophage apoptotic process; fusion of virus membrane with host endosome membrane; cellular response to thyroid hormone stimulus; antigen processing and presentation; zymogen activation; proteolysis involved in cellular protein catabolic process; enkephalin processing; CD4-positive, alpha-beta T cell lineage commitment; antigen processing and presentation of peptide antigen; collagen catabolic process; extracellular matrix disassembly; elastin catabolic process; proteolysis; viral entry into host cell
Cellular component: extracellular vesicular exosome; plasma membrane; nucleus; endolysosome lumen; endocytic vesicle lumen; lysosome; extracellular space; collagen-containing extracellular matrix; Golgi apparatus; chromaffin granule; lysosomal lumen; multivesicular body; apical plasma membrane; extracellular region; intracellular membrane-bounded organelle
Molecular function: serpin family protein binding; histone binding; fibronectin binding; cysteine-type endopeptidase activity; collagen binding; cysteine-type peptidase activity; proteoglycan binding

References
PMID 19159218, PMID 15489334, PMID 15164053, PMID 17974005, PMID 16335952, PMID 12754519, PMID 3421948, PMID 2835398, PMID 3342889, PMID 3550705, PMID 3545185, PMID 8896443, PMID 9141479, PMID 21269460, PMID 24275569, PMID 10716919, PMID 15099520, PMID 9468501, PMID 16081529, PMID 16339146, PMID 18562523, PMID 22905912, PMID 26953343, PMID 32142651, PMID 32361028, PMID 32221306, PMID 32855215

Protein: Procathepsin L (gene CTSL, UniProt P07711, HMDBP13478); also called Cathepsin L1, Major excreted protein, MEP